MNXR185470: mitomycin 6-O-methyltransferase

Reaction: S-adenosyl-L-homocysteine (MNXM1102167) + mitomycin A (MNXM1107808) = S-adenosyl-L-methionine (MNXM1363767) + 6-demethylmitomycin A (MNXM741987)
Mass and charge balanced.
Compounds:
- S-adenosyl-L-homocysteine (MNXM1102167; chebi:57856), C14H20N6O5S, charge 0, SMILES NC1=NC=NC2=C1N=CN2[C@@H]1O[C@H](CSCC[C@H]([NH3+])C(=O)[O-])[C@@H](O)[C@H]1O
- mitomycin A (MNXM1107808; chebi:85412), C16H19N3O6, charge 0, SMILES COC1=C(C)C(=O)C2=C(C1=O)[C@@H](COC(N)=O)[C@@]1(OC)[C@H]3N[C@H]3CN21
- S-adenosyl-L-methionine (MNXM1363767; chebi:59789), C15H23N6O5S, charge 1, SMILES C[S+](CC[C@H]([NH3+])C(=O)[O-])C[C@H]1O[C@@H](N2C=NC3=C2N=CN=C3N)[C@H](O)[C@@H]1O
- 6-demethylmitomycin A (MNXM741987; seedM:cpd35275), C15H16N3O6, charge -1, SMILES CO[C@@]12C(COC(N)=O)=C3C(=O)C(=O)C(C)=C([O-])C3N1C[C@@H]1N[C@@H]12
EC numbers: 2.1.1.316 (mitomycin 6-O-methyltransferase)

The same reaction in each source database:
- ModelSEED rxn43985: S-Adenosyl-L-methionine + 6-demethylmitomycin A = S-Adenosyl-homocysteine + mitomycin A
